Drug: Arzoxifene hydrochloride (USAN)
KEGG drug D02993

[Properties]
  Formula: C28H29NO4S. HCl
  Exact mass: 511.1584
  Mol weight: 512.0601

[Efficacy]
  Antineoplastic, Selective estrogen receptor modulator (SERM)

[Targets]
  NR3A (ESR)

[Pathways of the targets]
  Estrogen signaling pathway (hsa04915)

[Class]
  Antineoplastic
  DG01585  Estrogen receptor antagonist
  DG01620  Tamoxifene-type antineoplastic
  Hormonal agent
  DG01619  Estrogen receptor antagonist/modulator

[Classification]
  Drug groups > Antineoplastic > DG01585  Estrogen receptor antagonist > DG01620  Tamoxifene-type antineoplastic
  Drug groups > Hormonal agent > DG01619  Estrogen receptor antagonist/modulator
  Target-based classification of drugs > Nuclear receptors > Estrogen like receptors > Estrogen receptor > NR3A (ESR)

[Comment]
  Treatment of symptoms associated with uterine fibroids, endometriosis, and dysfunctional uterine bleeding, In the treatment of estrogen receptor positive recurrent/metastatic breast cancer, As an adjuvant to breast cancer therapy

[Cross-references]
  CAS: 182133-27-3
  PubChem: 17397149
  LigandBox: D02993
